Left side:
- L-aspartyl-tRNA(Asn): GENERIC:9677; reactive part 3'-O-adenylyl -L-aspartate group (CHEBI:78516)
- ATP [ATP(4−)]: CHEBI:30616; formula C10H12N5O13P3, charge -4; SMILES Nc1ncnc2c1ncn2[C@@H]1O[C@H](COP(=O)([O-])OP(=O)([O-])OP(=O)([O-])[O-])[C@@H](O)[C@H]1O
Right side:
- 4-phospho-L-aspartyl-tRNA(Asn): GENERIC:15033; reactive part 3'-(4-phosphooxy-L-aspartate)adenylyl group (CHEBI:142450)
- ADP [ADP(3−)]: CHEBI:456216; formula C10H12N5O10P2, charge -3; SMILES Nc1ncnc2c1ncn2[C@@H]1O[C@H](COP(=O)([O-])OP(=O)([O-])[O-])[C@@H](O)[C@H]1O
- H(+) [hydron]: CHEBI:15378; formula H, charge 1; SMILES [H+]
Reaction SMILES (left to right): *P(=O)([O-])OC[C@H]1O[C@@H](N2C=NC3=C2N=CN=C3N)[C@H](O)[C@@H]1OC(=O)[C@@H]([NH3+])CC(=O)[O-].NC1=NC=NC2=C1N=CN2[C@@H]1O[C@H](COP(=O)([O-])OP(=O)([O-])OP(=O)([O-])[O-])[C@@H](O)[C@H]1O>>*P(=O)([O-])OC[C@H]1O[C@@H](N2C=NC3=C2N=CN=C3N)[C@H](O)[C@@H]1OC(=O)[C@@H](N)CC(=O)OP(=O)([O-])[O-].NC1=NC=NC2=C1N=CN2[C@@H]1O[C@H](COP(=O)([O-])OP(=O)([O-])[O-])[C@@H](O)[C@H]1O.[H+]
Status: approved, chemically balanced.

Enzymes curated in Swiss-Prot (564 proteins, 562 organisms):
- Acaryochloris marina (strain MBIC 11017): gatB, Aspartyl/glutamyl-tRNA(Asn/Gln) amidotransferase subunit B (B0BZQ6; by sequence model)
- Acidiphilium cryptum (strain JF-5): gatB, Aspartyl/glutamyl-tRNA(Asn/Gln) amidotransferase subunit B (A5FWV7; by sequence model)
- Acinetobacter baylyi (strain ATCC 33305 / BD413 / ADP1): gatB, Aspartyl/glutamyl-tRNA(Asn/Gln) amidotransferase subunit B (Q6FDY4; by sequence model)
- Aeropyrum pernix (strain ATCC 700893 / DSM 11879 / JCM 9820 / NBRC 100138 / K1): gatB, Aspartyl/glutamyl-tRNA(Asn/Gln) amidotransferase subunit B (Q9YB79; by sequence model)
- Afipia carboxidovorans (strain ATCC 49405 / DSM 1227 / KCTC 32145 / OM5) (Oligotropha carboxidovorans): gatB, Aspartyl/glutamyl-tRNA(Asn/Gln) amidotransferase subunit B (B6JFW6; by sequence model)
- Agathobacter rectalis (strain ATCC 33656 / DSM 3377 / JCM 17463 / KCTC 5835 / VPI 0990) (Eubacterium rectale): gatB, Aspartyl/glutamyl-tRNA(Asn/Gln) amidotransferase subunit B (C4ZHC0; by sequence model)
- Agrobacterium fabrum (strain C58 / ATCC 33970) (Agrobacterium tumefaciens (strain C58)): gatB, Aspartyl/glutamyl-tRNA(Asn/Gln) amidotransferase subunit B (Q8UFS3; by sequence model)
- Albidiferax ferrireducens (strain ATCC BAA-621 / DSM 15236 / T118) (Rhodoferax ferrireducens): gatB, Aspartyl/glutamyl-tRNA(Asn/Gln) amidotransferase subunit B (Q21RH8; by sequence model)
- Alcanivorax borkumensis (strain ATCC 700651 / DSM 11573 / NCIMB 13689 / SK2): gatB, Aspartyl/glutamyl-tRNA(Asn/Gln) amidotransferase subunit B (Q0VS73; by sequence model)
- Alkalilimnicola ehrlichii (strain ATCC BAA-1101 / DSM 17681 / MLHE-1): gatB, Aspartyl/glutamyl-tRNA(Asn/Gln) amidotransferase subunit B (Q0ACB6; by sequence model)
- Anaeromyxobacter dehalogenans (strain 2CP-C): gatB, Aspartyl/glutamyl-tRNA(Asn/Gln) amidotransferase subunit B (Q2IH95; by sequence model)
- Anaeromyxobacter dehalogenans (strain ATCC BAA-258 / DSM 21875 / 2CP-1): gatB, Aspartyl/glutamyl-tRNA(Asn/Gln) amidotransferase subunit B (B8JBQ0; by sequence model)
- Anaeromyxobacter sp. (strain Fw109-5): gatB, Aspartyl/glutamyl-tRNA(Asn/Gln) amidotransferase subunit B (A7HIG8; by sequence model)
- Anaeromyxobacter sp. (strain K): gatB, Aspartyl/glutamyl-tRNA(Asn/Gln) amidotransferase subunit B (B4UIV0; by sequence model)
- Anaplasma marginale (strain Florida): gatB, Aspartyl/glutamyl-tRNA(Asn/Gln) amidotransferase subunit B (B9KI71; by sequence model)
- Anaplasma marginale (strain St. Maries): gatB, Aspartyl/glutamyl-tRNA(Asn/Gln) amidotransferase subunit B (Q5PB50; by sequence model)
- Anaplasma phagocytophilum (strain HZ): gatB, Aspartyl/glutamyl-tRNA(Asn/Gln) amidotransferase subunit B (Q2GKN0; by sequence model)
- Aquifex aeolicus (strain VF5): gatB, Aspartyl/glutamyl-tRNA(Asn/Gln) amidotransferase subunit B (O66766; by sequence model)
- Archaeoglobus fulgidus (strain ATCC 49558 / DSM 4304 / JCM 9628 / NBRC 100126 / VC-16): gatB, Aspartyl/glutamyl-tRNA(Asn/Gln) amidotransferase subunit B (O28164; by sequence model)
- Aromatoleum aromaticum (strain DSM 19018 / LMG 30748 / EbN1) (Azoarcus sp. (strain EbN1)): gatB, Aspartyl/glutamyl-tRNA(Asn/Gln) amidotransferase subunit B (Q5P4D1; by sequence model)
- Arthrobacter sp. (strain FB24): gatB, Aspartyl/glutamyl-tRNA(Asn/Gln) amidotransferase subunit B (A0JUI2; by sequence model)
- Azoarcus olearius: gatB, Aspartyl/glutamyl-tRNA(Asn/Gln) amidotransferase subunit B (A1K1T3; by sequence model)
- Azorhizobium caulinodans (strain ATCC 43989 / DSM 5975 / JCM 20966 / LMG 6465 / NBRC 14845 / NCIMB 13405 / ORS 571): gatB, Aspartyl/glutamyl-tRNA(Asn/Gln) amidotransferase subunit B (A8ICV0; by sequence model)
- Azotobacter vinelandii (strain DJ / ATCC BAA-1303): gatB, Aspartyl/glutamyl-tRNA(Asn/Gln) amidotransferase subunit B (C1DQ36; by sequence model)
- Bacillus anthracis: gatB, Aspartyl/glutamyl-tRNA(Asn/Gln) amidotransferase subunit B (Q81ZE7; by sequence model)
- Bacillus anthracis (strain A0248): gatB, Aspartyl/glutamyl-tRNA(Asn/Gln) amidotransferase subunit B (C3PBQ5; by sequence model)
- Bacillus anthracis (strain CDC 684 / NRRL 3495): gatB, Aspartyl/glutamyl-tRNA(Asn/Gln) amidotransferase subunit B (C3L560; by sequence model)
- Bacillus cereus (strain 03BB102): gatB, Aspartyl/glutamyl-tRNA(Asn/Gln) amidotransferase subunit B (C1EV89; by sequence model)
- Bacillus cereus (strain AH187): gatB, Aspartyl/glutamyl-tRNA(Asn/Gln) amidotransferase subunit B (B7HSY1; by sequence model)
- Bacillus cereus (strain AH820): gatB, Aspartyl/glutamyl-tRNA(Asn/Gln) amidotransferase subunit B (B7JMB3; by sequence model)
- Bacillus cereus (strain ATCC 10987 / NRS 248): gatB, Aspartyl/glutamyl-tRNA(Asn/Gln) amidotransferase subunit B (Q73EK7; by sequence model)
- Bacillus cereus (strain ATCC 14579 / DSM 31 / CCUG 7414 / JCM 2152 / NBRC 15305 / NCIMB 9373 / NCTC 2599 / NRRL B-3711): gatB, Aspartyl/glutamyl-tRNA(Asn/Gln) amidotransferase subunit B (Q81IN2; by sequence model)
- Bacillus cereus (strain B4264): gatB, Aspartyl/glutamyl-tRNA(Asn/Gln) amidotransferase subunit B (B7H4W3; by sequence model)
- Bacillus cereus (strain G9842): gatB, Aspartyl/glutamyl-tRNA(Asn/Gln) amidotransferase subunit B (B7IUY0; by sequence model)
- Bacillus cereus (strain Q1): gatB, Aspartyl/glutamyl-tRNA(Asn/Gln) amidotransferase subunit B (B9J1N1; by sequence model)
- Bacillus cereus (strain ZK / E33L): gatB, Aspartyl/glutamyl-tRNA(Asn/Gln) amidotransferase subunit B (Q63GQ9; by sequence model)
- Bacillus cytotoxicus (strain DSM 22905 / CIP 110041 / 391-98 / NVH 391-98): gatB, Aspartyl/glutamyl-tRNA(Asn/Gln) amidotransferase subunit B (A7GKK4; by sequence model)
- Bacillus licheniformis (strain ATCC 14580 / DSM 13 / JCM 2505 / CCUG 7422 / NBRC 12200 / NCIMB 9375 / NCTC 10341 / NRRL NRS-1264 / Gibson 46): gatB, Aspartyl/glutamyl-tRNA(Asn/Gln) amidotransferase subunit B (Q65MP7; by sequence model)
- Bacillus mycoides (strain KBAB4) (Bacillus weihenstephanensis): gatB, Aspartyl/glutamyl-tRNA(Asn/Gln) amidotransferase subunit B (A9VRH8; by sequence model)
- Bacillus pumilus (strain SAFR-032): gatB, Aspartyl/glutamyl-tRNA(Asn/Gln) amidotransferase subunit B (A8FAS1; by sequence model)
- Bacillus subtilis (strain 168): gatB, Aspartyl/glutamyl-tRNA(Asn/Gln) amidotransferase subunit B (O30509; by sequence model)
- Bacillus thuringiensis (strain Al Hakam): gatB, Aspartyl/glutamyl-tRNA(Asn/Gln) amidotransferase subunit B (A0R922; by sequence model)
- Bacillus thuringiensis subsp. konkukian (strain 97-27): gatB, Aspartyl/glutamyl-tRNA(Asn/Gln) amidotransferase subunit B (Q6HP80; by sequence model)
- Bacillus velezensis (strain DSM 23117 / BGSC 10A6 / LMG 26770 / FZB42) (Bacillus amyloliquefaciens subsp. plantarum): gatB, Aspartyl/glutamyl-tRNA(Asn/Gln) amidotransferase subunit B (A7Z268; by sequence model)
- Bartonella bacilliformis (strain ATCC 35685 / KC583 / Herrer 020/F12,63): gatB, Aspartyl/glutamyl-tRNA(Asn/Gln) amidotransferase subunit B (A1USB4; by sequence model)
- Bartonella henselae (strain ATCC 49882 / DSM 28221 / CCUG 30454 / Houston 1) (Rochalimaea henselae): gatB, Aspartyl/glutamyl-tRNA(Asn/Gln) amidotransferase subunit B (Q6G3Y7; by sequence model)
- Bartonella quintana (strain Toulouse) (Rochalimaea quintana): gatB, Aspartyl/glutamyl-tRNA(Asn/Gln) amidotransferase subunit B (Q6FZK7; by sequence model)
- Bartonella tribocorum (strain DSM 28219 / CCUG 45778 / CIP 105476 / IBS 506): gatB, Aspartyl/glutamyl-tRNA(Asn/Gln) amidotransferase subunit B (A9ISC3; by sequence model)
- Bdellovibrio bacteriovorus (strain ATCC 15356 / DSM 50701 / NCIMB 9529 / HD100): gatB, Aspartyl/glutamyl-tRNA(Asn/Gln) amidotransferase subunit B (P61341; by sequence model)
- Beijerinckia indica subsp. indica (strain ATCC 9039 / DSM 1715 / NCIMB 8712): gatB, Aspartyl/glutamyl-tRNA(Asn/Gln) amidotransferase subunit B (B2IEA3; by sequence model)
- Bifidobacterium animalis subsp. lactis (strain AD011): gatB, Aspartyl/glutamyl-tRNA(Asn/Gln) amidotransferase subunit B (B8DSI2; by sequence model)
- Bifidobacterium longum (strain DJO10A): gatB, Aspartyl/glutamyl-tRNA(Asn/Gln) amidotransferase subunit B (B3DU31; by sequence model)
- Bifidobacterium longum (strain NCC 2705): gatB, Aspartyl/glutamyl-tRNA(Asn/Gln) amidotransferase subunit B (Q8G769; by sequence model)
- Bifidobacterium longum subsp. infantis (strain ATCC 15697 / DSM 20088 / JCM 1222 / NCTC 11817 / S12): gatB, Aspartyl/glutamyl-tRNA(Asn/Gln) amidotransferase subunit B (B7GTU7; by sequence model)
- Bordetella avium (strain 197N): gatB, Aspartyl/glutamyl-tRNA(Asn/Gln) amidotransferase subunit B (Q2KU71; by sequence model)
- Bordetella bronchiseptica (strain ATCC BAA-588 / NCTC 13252 / RB50) (Alcaligenes bronchisepticus): gatB, Aspartyl/glutamyl-tRNA(Asn/Gln) amidotransferase subunit B (Q7WEV0; by sequence model)
- Bordetella parapertussis (strain 12822 / ATCC BAA-587 / NCTC 13253): gatB, Aspartyl/glutamyl-tRNA(Asn/Gln) amidotransferase subunit B (Q7W3H6; by sequence model)
- Bordetella pertussis (strain Tohama I / ATCC BAA-589 / NCTC 13251): gatB, Aspartyl/glutamyl-tRNA(Asn/Gln) amidotransferase subunit B (Q7VSN3; by sequence model)
- Bordetella petrii (strain ATCC BAA-461 / DSM 12804 / CCUG 43448 / CIP 107267 / Se-1111R): gatB, Aspartyl/glutamyl-tRNA(Asn/Gln) amidotransferase subunit B (A9I0H0; by sequence model)
- Borrelia duttonii (strain Ly): gatB, Aspartyl/glutamyl-tRNA(Asn/Gln) amidotransferase subunit B (B5RLS6; by sequence model)
- Borrelia garinii subsp. bavariensis (strain ATCC BAA-2496 / DSM 23469 / PBi) (Borreliella bavariensis): gatB, Aspartyl/glutamyl-tRNA(Asn/Gln) amidotransferase subunit B (Q661S6; by sequence model)
- Borrelia hermsii (strain HS1 / DAH): gatB, Aspartyl/glutamyl-tRNA(Asn/Gln) amidotransferase subunit B (B2S048; by sequence model)
- Borrelia recurrentis (strain A1): gatB, Aspartyl/glutamyl-tRNA(Asn/Gln) amidotransferase subunit B (B5RRF5; by sequence model)
- Borrelia turicatae (strain 91E135): gatB, Aspartyl/glutamyl-tRNA(Asn/Gln) amidotransferase subunit B (A1QZD3; by sequence model)
- Borreliella afzelii (strain PKo) (Borrelia afzelii): gatB, Aspartyl/glutamyl-tRNA(Asn/Gln) amidotransferase subunit B (Q0SNH1; by sequence model)
- Borreliella burgdorferi (strain ATCC 35210 / DSM 4680 / CIP 102532 / B31) (Borrelia burgdorferi): gatB, Aspartyl/glutamyl-tRNA(Asn/Gln) amidotransferase subunit B (O51316; by sequence model)
- Borreliella burgdorferi (strain ZS7) (Borrelia burgdorferi): gatB, Aspartyl/glutamyl-tRNA(Asn/Gln) amidotransferase subunit B (B7J1R6; by sequence model)
- Brachyspira hyodysenteriae (strain ATCC 49526 / WA1): gatB, Aspartyl/glutamyl-tRNA(Asn/Gln) amidotransferase subunit B (C0R214; by sequence model)
- Bradyrhizobium diazoefficiens (strain JCM 10833 / BCRC 13528 / IAM 13628 / NBRC 14792 / USDA 110): gatB, Aspartyl/glutamyl-tRNA(Asn/Gln) amidotransferase subunit B (Q89K31; by sequence model)
- Bradyrhizobium sp. (strain BTAi1 / ATCC BAA-1182): gatB, Aspartyl/glutamyl-tRNA(Asn/Gln) amidotransferase subunit B (A5EKP2; by sequence model)
- Brevibacillus brevis (strain 47 / JCM 6285 / NBRC 100599): gatB, Aspartyl/glutamyl-tRNA(Asn/Gln) amidotransferase subunit B (C0Z4E5; by sequence model)
- Brucella abortus (strain 2308): gatB, Aspartyl/glutamyl-tRNA(Asn/Gln) amidotransferase subunit B (Q2YNL2; by sequence model)
- Brucella abortus (strain S19): gatB, Aspartyl/glutamyl-tRNA(Asn/Gln) amidotransferase subunit B (B2S5D2; by sequence model)
- Brucella abortus biovar 1 (strain 9-941): gatB, Aspartyl/glutamyl-tRNA(Asn/Gln) amidotransferase subunit B (Q57DK8; by sequence model)
- Brucella anthropi (strain ATCC 49188 / DSM 6882 / CCUG 24695 / JCM 21032 / LMG 3331 / NBRC 15819 / NCTC 12168 / Alc 37) (Ochrobactrum anthropi): gatB, Aspartyl/glutamyl-tRNA(Asn/Gln) amidotransferase subunit B (A6X191; by sequence model)
- Brucella canis (strain ATCC 23365 / NCTC 10854 / RM-666): gatB, Aspartyl/glutamyl-tRNA(Asn/Gln) amidotransferase subunit B (A9MAS2; by sequence model)
- Brucella melitensis biotype 1 (strain ATCC 23456 / CCUG 17765 / NCTC 10094 / 16M): gatB, Aspartyl/glutamyl-tRNA(Asn/Gln) amidotransferase subunit B (P64197; by sequence model)
- Brucella melitensis biotype 2 (strain ATCC 23457): gatB, Aspartyl/glutamyl-tRNA(Asn/Gln) amidotransferase subunit B (C0RIN3; by sequence model)
- Brucella ovis (strain ATCC 25840 / 63/290 / NCTC 10512): gatB, Aspartyl/glutamyl-tRNA(Asn/Gln) amidotransferase subunit B (A5VQ81; by sequence model)
- Brucella suis (strain ATCC 23445 / NCTC 10510): gatB, Aspartyl/glutamyl-tRNA(Asn/Gln) amidotransferase subunit B (B0CLM5; by sequence model)
- Brucella suis biovar 1 (strain 1330): gatB, Aspartyl/glutamyl-tRNA(Asn/Gln) amidotransferase subunit B (P64198; by sequence model)
- Burkholderia ambifaria (strain ATCC BAA-244 / DSM 16087 / CCUG 44356 / LMG 19182 / AMMD) (Burkholderia cepacia (strain AMMD)): gatB, Aspartyl/glutamyl-tRNA(Asn/Gln) amidotransferase subunit B (Q0BAV5; by sequence model)
- Burkholderia ambifaria (strain MC40-6): gatB, Aspartyl/glutamyl-tRNA(Asn/Gln) amidotransferase subunit B (B1YPV7; by sequence model)
- Burkholderia cenocepacia (strain ATCC BAA-245 / DSM 16553 / LMG 16656 / NCTC 13227 / J2315 / CF5610) (Burkholderia cepacia (strain J2315)): gatB, Aspartyl/glutamyl-tRNA(Asn/Gln) amidotransferase subunit B (B4E7X7; by sequence model)
- Burkholderia cenocepacia (strain HI2424): gatB, Aspartyl/glutamyl-tRNA(Asn/Gln) amidotransferase subunit B (A0KBH8; by sequence model)
- Burkholderia lata (strain ATCC 17760 / DSM 23089 / LMG 22485 / NCIMB 9086 / R18194 / 383): gatB, Aspartyl/glutamyl-tRNA(Asn/Gln) amidotransferase subunit B (Q39BW4; by sequence model)
- Burkholderia mallei (strain ATCC 23344): gatB, Aspartyl/glutamyl-tRNA(Asn/Gln) amidotransferase subunit B (Q62MR3; by sequence model)
- Burkholderia mallei (strain NCTC 10229): gatB, Aspartyl/glutamyl-tRNA(Asn/Gln) amidotransferase subunit B (A2S8J0; by sequence model)
- Burkholderia mallei (strain NCTC 10247): gatB, Aspartyl/glutamyl-tRNA(Asn/Gln) amidotransferase subunit B (A3MNR7; by sequence model)
- Burkholderia mallei (strain SAVP1): gatB, Aspartyl/glutamyl-tRNA(Asn/Gln) amidotransferase subunit B (A1V775; by sequence model)
- Burkholderia multivorans (strain ATCC 17616 / 249): gatB, Aspartyl/glutamyl-tRNA(Asn/Gln) amidotransferase subunit B (A9AC50; by sequence model)
- Burkholderia orbicola (strain AU 1054): gatB, Aspartyl/glutamyl-tRNA(Asn/Gln) amidotransferase subunit B (Q1BSL3; by sequence model)
- Burkholderia orbicola (strain MC0-3): gatB, Aspartyl/glutamyl-tRNA(Asn/Gln) amidotransferase subunit B (B1K0H6; by sequence model)
- Burkholderia pseudomallei (strain 1106a): gatB, Aspartyl/glutamyl-tRNA(Asn/Gln) amidotransferase subunit B (A3NQ46; by sequence model)
- Burkholderia pseudomallei (strain 1710b): gatB, Aspartyl/glutamyl-tRNA(Asn/Gln) amidotransferase subunit B (Q3JXC0; by sequence model)
- Burkholderia pseudomallei (strain 668): gatB, Aspartyl/glutamyl-tRNA(Asn/Gln) amidotransferase subunit B (A3N4F5; by sequence model)
- Burkholderia pseudomallei (strain K96243): gatB, Aspartyl/glutamyl-tRNA(Asn/Gln) amidotransferase subunit B (Q63YJ8; by sequence model)
- Burkholderia thailandensis (strain ATCC 700388 / DSM 13276 / CCUG 48851 / CIP 106301 / E264): gatB, Aspartyl/glutamyl-tRNA(Asn/Gln) amidotransferase subunit B (Q2T292; by sequence model)
- Burkholderia vietnamiensis (strain G4 / LMG 22486) (Burkholderia cepacia (strain R1808)): gatB, Aspartyl/glutamyl-tRNA(Asn/Gln) amidotransferase subunit B (A4JIS9; by sequence model)
- Caldanaerobacter subterraneus subsp. tengcongensis (strain DSM 15242 / JCM 11007 / NBRC 100824 / MB4) (Thermoanaerobacter tengcongensis): gatB, Aspartyl/glutamyl-tRNA(Asn/Gln) amidotransferase subunit B (Q8RC39; by sequence model)
- Caldicellulosiruptor bescii (strain ATCC BAA-1888 / DSM 6725 / KCTC 15123 / Z-1320) (Anaerocellum thermophilum): gatB, Aspartyl/glutamyl-tRNA(Asn/Gln) amidotransferase subunit B (B9MQ85; by sequence model)
- Caldicellulosiruptor saccharolyticus (strain ATCC 43494 / DSM 8903 / Tp8T 6331): gatB, Aspartyl/glutamyl-tRNA(Asn/Gln) amidotransferase subunit B (A4XHY9; by sequence model)
- Campylobacter curvus (strain 525.92): gatB, Aspartyl/glutamyl-tRNA(Asn/Gln) amidotransferase subunit B (A7GYS1; by sequence model)
- Campylobacter fetus subsp. fetus (strain 82-40): gatB, Aspartyl/glutamyl-tRNA(Asn/Gln) amidotransferase subunit B (A0RP16; by sequence model)
- Campylobacter hominis (strain ATCC BAA-381 / DSM 21671 / CCUG 45161 / LMG 19568 / NCTC 13146 / CH001A): gatB, Aspartyl/glutamyl-tRNA(Asn/Gln) amidotransferase subunit B (A7I1W4; by sequence model)
- Campylobacter jejuni (strain RM1221): gatB, Aspartyl/glutamyl-tRNA(Asn/Gln) amidotransferase subunit B (Q5HTR7; by sequence model)
- Campylobacter jejuni subsp. doylei (strain ATCC BAA-1458 / RM4099 / 269.97): gatB, Aspartyl/glutamyl-tRNA(Asn/Gln) amidotransferase subunit B (A7H2I0; by sequence model)
- Campylobacter jejuni subsp. jejuni serotype O:2 (strain ATCC 700819 / NCTC 11168): gatB, Aspartyl/glutamyl-tRNA(Asn/Gln) amidotransferase subunit B (Q9PN98; by sequence model)
- Campylobacter jejuni subsp. jejuni serotype O:23/36 (strain 81-176): gatB, Aspartyl/glutamyl-tRNA(Asn/Gln) amidotransferase subunit B (A1W0I1; by sequence model)
- Campylobacter jejuni subsp. jejuni serotype O:6 (strain 81116 / NCTC 11828): gatB, Aspartyl/glutamyl-tRNA(Asn/Gln) amidotransferase subunit B (A8FMQ3; by sequence model)
- Carboxydothermus hydrogenoformans (strain ATCC BAA-161 / DSM 6008 / Z-2901): gatB, Aspartyl/glutamyl-tRNA(Asn/Gln) amidotransferase subunit B (Q3AD35; by sequence model)
- Caulobacter vibrioides (strain ATCC 19089 / CIP 103742 / CB 15) (Caulobacter crescentus): gatB, Aspartyl/glutamyl-tRNA(Asn/Gln) amidotransferase subunit B (Q9A5L1; by sequence model)
- Cellvibrio japonicus (strain Ueda107) (Pseudomonas fluorescens subsp. cellulosa): gatB, Aspartyl/glutamyl-tRNA(Asn/Gln) amidotransferase subunit B (B3PC09; by sequence model)
- Cereibacter sphaeroides (strain ATCC 17023 / DSM 158 / JCM 6121 / CCUG 31486 / LMG 2827 / NBRC 12203 / NCIMB 8253 / ATH 2.4.1.) (Rhodobacter sphaeroides): gatB, Aspartyl/glutamyl-tRNA(Asn/Gln) amidotransferase subunit B (Q3J4Z8; by sequence model)
- Cereibacter sphaeroides (strain ATCC 17025 / ATH 2.4.3) (Rhodobacter sphaeroides): gatB, Aspartyl/glutamyl-tRNA(Asn/Gln) amidotransferase subunit B (A4WX55; by sequence model)
- Cereibacter sphaeroides (strain ATCC 17029 / ATH 2.4.9) (Rhodobacter sphaeroides): gatB, Aspartyl/glutamyl-tRNA(Asn/Gln) amidotransferase subunit B (A3PHJ3; by sequence model)
- Cereibacter sphaeroides (strain KD131 / KCTC 12085) (Rhodobacter sphaeroides): gatB, Aspartyl/glutamyl-tRNA(Asn/Gln) amidotransferase subunit B (B9KMT6; by sequence model)
- Chelativorans sp. (strain BNC1): gatB, Aspartyl/glutamyl-tRNA(Asn/Gln) amidotransferase subunit B (Q11HL0; by sequence model)
- Chlamydia abortus (strain DSM 27085 / S26/3) (Chlamydophila abortus): gatB, Aspartyl/glutamyl-tRNA(Asn/Gln) amidotransferase subunit B (Q5L6I8; by sequence model)
- Chlamydia caviae (strain ATCC VR-813 / DSM 19441 / 03DC25 / GPIC) (Chlamydophila caviae): gatB, Aspartyl/glutamyl-tRNA(Asn/Gln) amidotransferase subunit B (Q823W6; by sequence model)
- Chlamydia felis (strain Fe/C-56) (Chlamydophila felis): gatB, Aspartyl/glutamyl-tRNA(Asn/Gln) amidotransferase subunit B (Q253Q2; by sequence model)
- Chlamydia muridarum (strain MoPn / Nigg): gatB, Aspartyl/glutamyl-tRNA(Asn/Gln) amidotransferase subunit B (Q9PL36; by sequence model)
- Chlamydia pneumoniae (Chlamydophila pneumoniae): gatB, Aspartyl/glutamyl-tRNA(Asn/Gln) amidotransferase subunit B (Q9Z9G6; by sequence model)
- Chlamydia trachomatis serovar A (strain ATCC VR-571B / DSM 19440 / HAR-13): gatB, Aspartyl/glutamyl-tRNA(Asn/Gln) amidotransferase subunit B (Q3KN18; by sequence model)
- Chlamydia trachomatis serovar D (strain ATCC VR-885 / DSM 19411 / UW-3/Cx): gatB, Aspartyl/glutamyl-tRNA(Asn/Gln) amidotransferase subunit B (O84007; by sequence model)
- Chlamydia trachomatis serovar L2 (strain ATCC VR-902B / DSM 19102 / 434/Bu): gatB, Aspartyl/glutamyl-tRNA(Asn/Gln) amidotransferase subunit B (B0B9B1; by sequence model)
- Chlamydia trachomatis serovar L2b (strain UCH-1/proctitis): gatB, Aspartyl/glutamyl-tRNA(Asn/Gln) amidotransferase subunit B (B0BAZ0; by sequence model)
- Chlorobaculum parvum (strain DSM 263 / NCIMB 8327) (Chlorobium vibrioforme subsp. thiosulfatophilum): gatB, Aspartyl/glutamyl-tRNA(Asn/Gln) amidotransferase subunit B (B3QRD6; by sequence model)
- Chlorobaculum tepidum (strain ATCC 49652 / DSM 12025 / NBRC 103806 / TLS) (Chlorobium tepidum): gatB, Aspartyl/glutamyl-tRNA(Asn/Gln) amidotransferase subunit B (Q8KAE8; by sequence model)
- Chlorobium chlorochromatii (strain CaD3): gatB, Aspartyl/glutamyl-tRNA(Asn/Gln) amidotransferase subunit B (Q3APF2; by sequence model)
- Chlorobium limicola (strain DSM 245 / NBRC 103803 / 6330): gatB, Aspartyl/glutamyl-tRNA(Asn/Gln) amidotransferase subunit B (B3EHE8; by sequence model)
- Chlorobium luteolum (strain DSM 273 / BCRC 81028 / 2530) (Pelodictyon luteolum): gatB, Aspartyl/glutamyl-tRNA(Asn/Gln) amidotransferase subunit B (Q3B6H8; by sequence model)
- Chlorobium phaeobacteroides (strain BS1): gatB, Aspartyl/glutamyl-tRNA(Asn/Gln) amidotransferase subunit B (B3EP77; by sequence model)
- Chlorobium phaeobacteroides (strain DSM 266 / SMG 266 / 2430): gatB, Aspartyl/glutamyl-tRNA(Asn/Gln) amidotransferase subunit B (A1BJ58; by sequence model)
- Chloroherpeton thalassium (strain ATCC 35110 / GB-78): gatB, Aspartyl/glutamyl-tRNA(Asn/Gln) amidotransferase subunit B (B3QTR8; by sequence model)
- Chromobacterium violaceum (strain ATCC 12472 / DSM 30191 / JCM 1249 / CCUG 213 / NBRC 12614 / NCIMB 9131 / NCTC 9757 / MK): gatB, Aspartyl/glutamyl-tRNA(Asn/Gln) amidotransferase subunit B (Q7NPY8; by sequence model)
- Citrifermentans bemidjiense (strain ATCC BAA-1014 / DSM 16622 / JCM 12645 / Bem) (Geobacter bemidjiensis): gatB, Aspartyl/glutamyl-tRNA(Asn/Gln) amidotransferase subunit B (B5ED20; by sequence model)
- Clavibacter michiganensis subsp. michiganensis (strain NCPPB 382): gatB, Aspartyl/glutamyl-tRNA(Asn/Gln) amidotransferase subunit B (A5CQV0; by sequence model)
- Clavibacter sepedonicus (Clavibacter michiganensis subsp. sepedonicus): gatB, Aspartyl/glutamyl-tRNA(Asn/Gln) amidotransferase subunit B (B0RGB2; by sequence model)
- Clostridium acetobutylicum (strain ATCC 824 / DSM 792 / JCM 1419 / IAM 19013 / LMG 5710 / NBRC 13948 / NRRL B-527 / VKM B-1787 / 2291 / W): gatB2, Aspartyl/glutamyl-tRNA(Asn/Gln) amidotransferase subunit B-2 (Q97EX9; by sequence model); gatB1, Aspartyl/glutamyl-tRNA(Asn/Gln) amidotransferase subunit B-1 (Q97FQ8; by sequence model)
- Clostridium beijerinckii (strain ATCC 51743 / NCIMB 8052) (Clostridium acetobutylicum): gatB, Aspartyl/glutamyl-tRNA(Asn/Gln) amidotransferase subunit B (A6LVB6; by sequence model)
- Clostridium botulinum (strain 657 / Type Ba4): gatB, Aspartyl/glutamyl-tRNA(Asn/Gln) amidotransferase subunit B (C3KU96; by sequence model)
- Clostridium botulinum (strain ATCC 19397 / Type A): gatB, Aspartyl/glutamyl-tRNA(Asn/Gln) amidotransferase subunit B (A7FYL2; by sequence model)
- Clostridium botulinum (strain Alaska E43 / Type E3): gatB, Aspartyl/glutamyl-tRNA(Asn/Gln) amidotransferase subunit B (B2UZ27; by sequence model)
- Clostridium botulinum (strain Eklund 17B / Type B): gatB, Aspartyl/glutamyl-tRNA(Asn/Gln) amidotransferase subunit B (B2TJ00; by sequence model)
- Clostridium botulinum (strain Hall / ATCC 3502 / NCTC 13319 / Type A): gatB, Aspartyl/glutamyl-tRNA(Asn/Gln) amidotransferase subunit B (A5I6Z2; by sequence model)
- Clostridium botulinum (strain Kyoto / Type A2): gatB, Aspartyl/glutamyl-tRNA(Asn/Gln) amidotransferase subunit B (C1FLD8; by sequence model)
- Clostridium botulinum (strain Langeland / NCTC 10281 / Type F): gatB, Aspartyl/glutamyl-tRNA(Asn/Gln) amidotransferase subunit B (A7GIK1; by sequence model)
- Clostridium botulinum (strain Loch Maree / Type A3): gatB, Aspartyl/glutamyl-tRNA(Asn/Gln) amidotransferase subunit B (B1L1G8; by sequence model)
- Clostridium botulinum (strain Okra / Type B1): gatB, Aspartyl/glutamyl-tRNA(Asn/Gln) amidotransferase subunit B (B1INF6; by sequence model)
- Clostridium kluyveri (strain ATCC 8527 / DSM 555 / NBRC 12016 / NCIMB 10680 / K1): gatB, Aspartyl/glutamyl-tRNA(Asn/Gln) amidotransferase subunit B (A5N2W5; by sequence model)
- Clostridium kluyveri (strain NBRC 12016): gatB, Aspartyl/glutamyl-tRNA(Asn/Gln) amidotransferase subunit B (B9DWL7; by sequence model)
- Clostridium novyi (strain NT): gatB, Aspartyl/glutamyl-tRNA(Asn/Gln) amidotransferase subunit B (A0Q2P9; by sequence model)
- Clostridium tetani (strain Massachusetts / E88): gatB, Aspartyl/glutamyl-tRNA(Asn/Gln) amidotransferase subunit B (Q891I2; by sequence model)
- Coprothermobacter proteolyticus (strain ATCC 35245 / DSM 5265 / OCM 4 / BT): gatB, Aspartyl/glutamyl-tRNA(Asn/Gln) amidotransferase subunit B (B5Y6U9; by sequence model)
- Corynebacterium diphtheriae (strain ATCC 700971 / NCTC 13129 / Biotype gravis): gatB, Aspartyl/glutamyl-tRNA(Asn/Gln) amidotransferase subunit B (P61342; by sequence model)
- Corynebacterium efficiens (strain DSM 44549 / YS-314 / AJ 12310 / JCM 11189 / NBRC 100395): gatB, Aspartyl/glutamyl-tRNA(Asn/Gln) amidotransferase subunit B (Q8FPY5; by sequence model)
- Corynebacterium glutamicum (strain ATCC 13032 / DSM 20300 / JCM 1318 / BCRC 11384 / CCUG 27702 / LMG 3730 / NBRC 12168 / NCIMB 10025 / NRRL B-2784 / 534): gatB, Aspartyl/glutamyl-tRNA(Asn/Gln) amidotransferase subunit B (Q8NR05; by sequence model)
- Corynebacterium glutamicum (strain R): gatB, Aspartyl/glutamyl-tRNA(Asn/Gln) amidotransferase subunit B (A4QDM0; by sequence model)
- Corynebacterium jeikeium (strain K411): gatB, Aspartyl/glutamyl-tRNA(Asn/Gln) amidotransferase subunit B (Q4JUN0; by sequence model)
- Coxiella burnetii (strain CbuG_Q212) (Coxiella burnetii (strain Q212)): gatB, Aspartyl/glutamyl-tRNA(Asn/Gln) amidotransferase subunit B (B6IZ24; by sequence model)
- Coxiella burnetii (strain CbuK_Q154) (Coxiella burnetii (strain Q154)): gatB, Aspartyl/glutamyl-tRNA(Asn/Gln) amidotransferase subunit B (B6J4H6; by sequence model)
- Coxiella burnetii (strain Dugway 5J108-111): gatB, Aspartyl/glutamyl-tRNA(Asn/Gln) amidotransferase subunit B (A9KBI1; by sequence model)
- Coxiella burnetii (strain RSA 331 / Henzerling II): gatB, Aspartyl/glutamyl-tRNA(Asn/Gln) amidotransferase subunit B (A9N8Z5; by sequence model)
- Coxiella burnetii (strain RSA 493 / Nine Mile phase I): gatB, Aspartyl/glutamyl-tRNA(Asn/Gln) amidotransferase subunit B (Q83BM8; by sequence model)
- Crocosphaera subtropica (strain ATCC 51142 / BH68) (Cyanothece sp. (strain ATCC 51142)): gatB, Aspartyl/glutamyl-tRNA(Asn/Gln) amidotransferase subunit B (B1WYK7; by sequence model)
- Cupriavidus metallidurans (strain ATCC 43123 / DSM 2839 / NBRC 102507 / CH34) (Ralstonia metallidurans): gatB, Aspartyl/glutamyl-tRNA(Asn/Gln) amidotransferase subunit B (Q1LSE4; by sequence model)
- Cupriavidus necator (strain ATCC 17699 / DSM 428 / KCTC 22496 / NCIMB 10442 / H16 / Stanier 337) (Ralstonia eutropha): gatB, Aspartyl/glutamyl-tRNA(Asn/Gln) amidotransferase subunit B (Q0KFG1; by sequence model)
- Cupriavidus pinatubonensis (strain JMP 134 / LMG 1197) (Cupriavidus necator (strain JMP 134)): gatB, Aspartyl/glutamyl-tRNA(Asn/Gln) amidotransferase subunit B (Q477I0; by sequence model)
- Cupriavidus taiwanensis (strain DSM 17343 / BCRC 17206 / CCUG 44338 / CIP 107171 / LMG 19424 / R1) (Ralstonia taiwanensis (strain LMG 19424)): gatB, Aspartyl/glutamyl-tRNA(Asn/Gln) amidotransferase subunit B (B2AG22; by sequence model)
- Cutibacterium acnes (strain DSM 16379 / KPA171202) (Propionibacterium acnes): gatB, Aspartyl/glutamyl-tRNA(Asn/Gln) amidotransferase subunit B (Q6A8P4; by sequence model)
- Dechloromonas aromatica (strain RCB): gatB, Aspartyl/glutamyl-tRNA(Asn/Gln) amidotransferase subunit B (Q47JV2; by sequence model)
- Dehalococcoides mccartyi (strain ATCC BAA-2266 / KCTC 15142 / 195) (Dehalococcoides ethenogenes (strain 195)): gatB, Aspartyl/glutamyl-tRNA(Asn/Gln) amidotransferase subunit B (Q3Z6A1; by sequence model)
- Dehalococcoides mccartyi (strain CBDB1): gatB, Aspartyl/glutamyl-tRNA(Asn/Gln) amidotransferase subunit B (Q3ZW41; by sequence model)
- Deinococcus deserti (strain DSM 17065 / CIP 109153 / LMG 22923 / VCD115): gatB, Aspartyl/glutamyl-tRNA(Asn/Gln) amidotransferase subunit B (C1CZY8; by sequence model)
- Deinococcus radiodurans (strain ATCC 13939 / DSM 20539 / JCM 16871 / CCUG 27074 / LMG 4051 / NBRC 15346 / NCIMB 9279 / VKM B-1422 / R1): gatB, Aspartyl/glutamyl-tRNA(Asn/Gln) amidotransferase subunit B (Q9RRD7; by sequence model)
- Desulfatibacillum aliphaticivorans: gatB, Aspartyl/glutamyl-tRNA(Asn/Gln) amidotransferase subunit B (B8FJV3; by sequence model)
- Desulfotalea psychrophila (strain LSv54 / DSM 12343): gatB, Aspartyl/glutamyl-tRNA(Asn/Gln) amidotransferase subunit B (Q6AQD0; by sequence model)
- Desulfovibrio desulfuricans (strain ATCC 27774 / DSM 6949 / MB): gatB, Aspartyl/glutamyl-tRNA(Asn/Gln) amidotransferase subunit B (B8J0A8; by sequence model)
- Dichelobacter nodosus (strain VCS1703A): gatB, Aspartyl/glutamyl-tRNA(Asn/Gln) amidotransferase subunit B (A5EW27; by sequence model)
- Dinoroseobacter shibae (strain DSM 16493 / NCIMB 14021 / DFL 12): gatB, Aspartyl/glutamyl-tRNA(Asn/Gln) amidotransferase subunit B (A8LI95; by sequence model)
- Ectopseudomonas mendocina (strain ymp) (Pseudomonas mendocina): gatB, Aspartyl/glutamyl-tRNA(Asn/Gln) amidotransferase subunit B (A4XQK5; by sequence model)
- Ehrlichia canis (strain Jake): gatB, Aspartyl/glutamyl-tRNA(Asn/Gln) amidotransferase subunit B (Q3YSJ0; by sequence model)
- Ehrlichia chaffeensis (strain ATCC CRL-10679 / Arkansas): gatB, Aspartyl/glutamyl-tRNA(Asn/Gln) amidotransferase subunit B (Q2GG24; by sequence model)
- Ehrlichia ruminantium (strain Gardel): gatB, Aspartyl/glutamyl-tRNA(Asn/Gln) amidotransferase subunit B (Q5FHD2; by sequence model)
- Ehrlichia ruminantium (strain Welgevonden): gatB, Aspartyl/glutamyl-tRNA(Asn/Gln) amidotransferase subunit B (Q5HBP2; by sequence model)
- Ehrlichia sennetsu (strain ATCC VR-367 / Miyayama) (Neorickettsia sennetsu): gatB, Aspartyl/glutamyl-tRNA(Asn/Gln) amidotransferase subunit B (Q2GEW1; by sequence model)

These participants make up RHEA:57916: L-aspartyl-tRNA(Asn) + ATP = 4-phospho-L-aspartyl-tRNA(Asn) + ADP + H(+)
Comment: RHEA:57916 part of RHEA:14513 (part 1 of 3)
